# LRP2
Organism: Homo sapiens
Protein name: Low-density lipoprotein receptor-related protein 2

Ligands in cell-cell communication lists:
1. AGT (Angiotensinogen): listed by Baccin 2019 (via LIANA), CellTalkDB, Cellinker (via LIANA), ConnectomeDB2025, EMBRACE (via LIANA), HPMR (via LIANA), LIANA consensus, LRdb, NicheNet v1, NicheNet v2, OmniPath ligrecextra, Ramilowski 2015, Raredon 2019, connectomeDB2020, iTALK; secreted ligand; literature supported; stimulation; Vasoactive; PMID 15467006
2. APOB (Apolipoprotein B-100): listed by Baccin 2019 (via LIANA), CellTalkDB, Cellinker (via LIANA), ConnectomeDB2025, EMBRACE (via LIANA), ICELLNET v2, LIANA consensus, LRdb, NicheNet v1, NicheNet v2, OmniPath ligrecextra, Ramilowski 2015, connectomeDB2020, iTALK; secreted ligand; inferred from the human pair; literature supported; predicted; PMID 10330424, 16713569
3. APOE (Apolipoprotein E): listed by Baccin 2019 (via LIANA), CellTalkDB, Cellinker (via LIANA), ConnectomeDB2025, EMBRACE (via LIANA), LIANA consensus, LRdb, NicheNet v1, NicheNet v2, OmniPath ligrecextra, Ramilowski 2015, connectomeDB2020, iTALK; secreted ligand; inferred from the human pair; literature supported; predicted; PMID 16266282, 1464627, 11421580, 7768901, 16713569
4. INS (Insulin): listed by Baccin 2019 (via LIANA), CellTalkDB, Cellinker (via LIANA), ConnectomeDB2025, LIANA consensus, LRdb, NicheNet v1, NicheNet v2, OmniPath ligrecextra, Qiao 2014, Ramilowski 2015, connectomeDB2020, iTALK; secreted ligand; inferred from the human pair; literature supported; predicted; PMID 9773776, 16713569
5. PLAU (Urokinase-type plasminogen activator): listed by Baccin 2019 (via LIANA), CellTalkDB, Cellinker (via LIANA), ConnectomeDB2025, EMBRACE (via LIANA), LIANA consensus, LRdb, NicheNet v1, NicheNet v2, OmniPath ligrecextra, Ramilowski 2015, connectomeDB2020, iTALK; secreted ligand; inferred from the human pair; literature supported; predicted; PMID 8344937, 7673355, 16713569
6. SERPINE1 (Plasminogen activator inhibitor 1): listed by Baccin 2019 (via LIANA), CellTalkDB, Cellinker (via LIANA), ConnectomeDB2025, EMBRACE (via LIANA), LIANA consensus, LRdb, NicheNet v1, NicheNet v2, OmniPath ligrecextra, Ramilowski 2015, connectomeDB2020, iTALK; secreted ligand; literature supported; predicted; PMID 7673355, 8344937, 8626514, 16713569
7. SHH (Sonic hedgehog protein): listed by Baccin 2019 (via LIANA), CellTalkDB, Cellinker (via LIANA), ConnectomeDB2025, EMBRACE (via LIANA), LIANA consensus, LRdb, NicheNet v1, NicheNet v2, OmniPath ligrecextra, Ramilowski 2015, connectomeDB2020, iTALK; secreted ligand; inferred from the human pair; literature supported; predicted; PMID 16828734, 22340494, 30613383
8. TG (Thyroglobulin): listed by Baccin 2019 (via LIANA), CellTalkDB, ConnectomeDB2025, EMBRACE (via LIANA), LIANA consensus, LRdb, NicheNet v1, NicheNet v2, OmniPath ligrecextra, Qiao 2014, Ramilowski 2015, connectomeDB2020, iTALK; secreted ligand; inferred from the human pair; literature supported; predicted; PMID 11029276, 9492085, 16713569
9. ALB (Albumin): listed by Baccin 2019 (via LIANA), CellTalkDB, Cellinker (via LIANA), ConnectomeDB2025, EMBRACE (via LIANA), LIANA consensus, LRdb, NicheNet v2, OmniPath ligrecextra, Ramilowski 2015, connectomeDB2020, iTALK; secreted ligand; inferred from the human pair; literature supported; PMID 11158855, 8898021, 16713569
10. LCN2 (Neutrophil gelatinase-associated lipocalin): listed by Baccin 2019 (via LIANA), CellTalkDB, Cellinker (via LIANA), ConnectomeDB2025, EMBRACE (via LIANA), LIANA consensus, LRdb, NicheNet v2, OmniPath ligrecextra, Ramilowski 2015, connectomeDB2020, iTALK; secreted ligand; literature supported; PMID 15670845
11. LPL (Lipoprotein lipase): listed by Baccin 2019 (via LIANA), CellTalkDB, Cellinker (via LIANA), ConnectomeDB2025, EMBRACE (via LIANA), LIANA consensus, LRdb, NicheNet v2, OmniPath ligrecextra, Ramilowski 2015, connectomeDB2020, iTALK; secreted ligand; literature supported; PMID 7686151, 16713569
12. LRPAP1 (Alpha-2-macroglobulin receptor-associated protein): listed by Baccin 2019 (via LIANA), CellTalkDB, Cellinker (via LIANA), ConnectomeDB2025, EMBRACE (via LIANA), LIANA consensus, LRdb, NicheNet v1, OmniPath ligrecextra, Ramilowski 2015, connectomeDB2020, iTALK; plasma membrane ligand; inferred from the human pair; literature supported; predicted; PMID 7512726, 33961781, 11912251, 16713569, 16101684
13. MDK (Midkine): listed by Baccin 2019 (via LIANA), CellTalkDB, Cellinker (via LIANA), EMBRACE (via LIANA), LIANA consensus, LRdb, NicheNet v1, NicheNet v2, OmniPath ligrecextra, Qiao 2014, Ramilowski 2015, iTALK; literature supported; predicted; PMID 10772929, 16713569
14. SCGB1A1 (Uteroglobin): listed by Baccin 2019 (via LIANA), CellTalkDB, Cellinker (via LIANA), ConnectomeDB2025, LIANA consensus, LRdb, NicheNet v2, OmniPath ligrecextra, Ramilowski 2015, connectomeDB2020, iTALK; secreted ligand; inferred from the human pair; literature supported; PMID 11278724, 16713569
15. LPA (Apolipoprotein(a)): listed by CellTalkDB, Cellinker (via LIANA), ConnectomeDB2025, LIANA consensus, LRdb, NicheNet v2, OmniPath ligrecextra, Ramilowski 2015, connectomeDB2020, iTALK; secreted ligand; inferred from the human pair; literature supported; PMID 32196115, 10073957, 16713569
16. CUBN (Cubilin): listed by Baccin 2019 (via LIANA), CellTalkDB, Cellinker (via LIANA), EMBRACE (via LIANA), LIANA consensus, LRdb, OmniPath ligrecextra, Ramilowski 2015, iTALK; literature supported; PMID 11994745, 11595644, 16713569
17. TCN2 (Transcobalamin-2): listed by CellTalkDB, ConnectomeDB2025, EMBRACE (via LIANA), LIANA consensus, LRdb, NicheNet v2, OmniPath ligrecextra, Ramilowski 2015, iTALK; inferred from the human pair; putative; PMID 8710919
18. LEP (Leptin): listed by CellTalkDB, ConnectomeDB2025, LIANA consensus, LRdb, NicheNet v2, OmniPath ligrecextra, Ramilowski 2015, iTALK; inferred from the human pair; putative; PMID 32196115, 15131016
19. AGRN (Agrin): listed by CellTalkDB, LIANA consensus, LRdb, NicheNet v1, NicheNet v2, OmniPath ligrecextra; predicted; PMID 32196115
20. APOA1 (Apolipoprotein A-I): listed by CellTalkDB, LIANA consensus, LRdb, NicheNet v1, NicheNet v2, OmniPath ligrecextra; predicted; PMID 32196115
21. GC (Vitamin D-binding protein): listed by CellTalkDB, ConnectomeDB2025, LIANA consensus, LRdb, NicheNet v2, OmniPath ligrecextra; inferred from the human pair; PMID 18194670, 16713569, 11717447
22. HSPG2 (Basement membrane-specific heparan sulfate proteoglycan core protein): listed by CellTalkDB, LIANA consensus, LRdb, NicheNet v1, NicheNet v2, OmniPath ligrecextra; predicted; PMID 32196115
23. APOA2 (Apolipoprotein A-II): listed by CellTalkDB, LIANA consensus, LRdb, NicheNet v2, OmniPath ligrecextra; PMID 32196115
24. APOA4 (Apolipoprotein A-IV): listed by CellTalkDB, LIANA consensus, LRdb, NicheNet v2, OmniPath ligrecextra; PMID 32196115
25. APOC2 (Apolipoprotein C-II): listed by CellTalkDB, LIANA consensus, LRdb, NicheNet v2, OmniPath ligrecextra; PMID 32196115
26. APOC3 (Apolipoprotein C-III): listed by CellTalkDB, LIANA consensus, LRdb, NicheNet v2, OmniPath ligrecextra; PMID 32196115
27. AVP (Vasopressin-neurophysin 2-copeptin): listed by CellTalkDB, LIANA consensus, LRdb, NicheNet v1, OmniPath ligrecextra; predicted; PMID 32196115
28. EGF (Pro-epidermal growth factor): listed by CellTalkDB, LIANA consensus, LRdb, NicheNet v1, OmniPath ligrecextra; predicted; PMID 32196115
29. GPC3 (Glypican-3): listed by CellTalkDB, LIANA consensus, LRdb, NicheNet v2, OmniPath ligrecextra; PMID 32196115
30. TF (Serotransferrin): listed by CellTalkDB, LIANA consensus, LRdb, NicheNet v1, OmniPath ligrecextra; predicted; PMID 32196115
31. WNT5A (Protein Wnt-5a): listed by CellTalkDB, LIANA consensus, LRdb, NicheNet v1, OmniPath ligrecextra; predicted; PMID 32196115
32. ACTR2 (Actin-related protein 2): listed by CellTalkDB, LIANA consensus, LRdb, OmniPath ligrecextra; PMID 32196115
33. ARPC5 (Actin-related protein 2/3 complex subunit 5): listed by CellTalkDB, LIANA consensus, LRdb, OmniPath ligrecextra; PMID 32196115
34. HSPA8 (Heat shock cognate 71 kDa protein): listed by CellTalkDB, LIANA consensus, LRdb, OmniPath ligrecextra; PMID 32196115
35. F8 (Coagulation factor VIII): listed by Cellinker (via LIANA), LIANA consensus, NicheNet v2
36. GPC6 (Glypican-6): listed by LRdb, NicheNet v2, OmniPath ligrecextra
37. APP (Amyloid-beta precursor protein): listed by ConnectomeDB2025, NicheNet v1; inferred from the human pair; predicted; PMID 20637285
38. CLU (Clusterin): listed by ConnectomeDB2025, NicheNet v2; PMID 11772027, 7768901
39. RPS27A (Ubiquitin-ribosomal protein eS31 fusion protein): listed by LRdb, OmniPath ligrecextra
40. THBS1 (Thrombospondin-1): listed by Cellinker (via LIANA), NicheNet v1; predicted
41. THBS2 (Thrombospondin-2): listed by Cellinker (via LIANA), NicheNet v2
42. TTR (Transthyretin): listed by NicheNet v1, Qiao 2014; predicted
43. UBA52 (Ubiquitin-ribosomal protein eL40 fusion protein): listed by LRdb, OmniPath ligrecextra
44. UBB (Polyubiquitin-B): listed by LRdb, OmniPath ligrecextra
45. UBC (Polyubiquitin-C): listed by LRdb, OmniPath ligrecextra
46. APOM (Apolipoprotein M): listed by ConnectomeDB2025; inferred from the human pair; PMID 16099815
47. CD99 (CD99 antigen): listed by NicheNet v1; predicted
48. CRIPTO (Protein Cripto): listed by ConnectomeDB2025; PMID 32876567
49. CST3 (Cystatin-C): listed by ConnectomeDB2025; inferred from the human pair; PMID 17462596
50. Calcidiol: listed by MEBOCOST; metabolite transporter
51. DSG2 (Desmoglein-2): listed by NicheNet v1; predicted
52. EFNB1 (Ephrin-B1): listed by NicheNet v1; predicted
53. EFNB2 (Ephrin-B2): listed by NicheNet v1; predicted
54. JAG2 (Protein jagged-2): listed by NicheNet v1; predicted
55. LDLR (Low-density lipoprotein receptor): listed by Cellinker (via LIANA)
56. LTF (Lactotransferrin): listed by ConnectomeDB2025; inferred from the human pair; PMID 1464627
57. MMP2 (72 kDa type IV collagenase): listed by NicheNet v2
58. PLG (Plasminogen): listed by Baccin 2019 (via LIANA)
59. TIMP2 (Metalloproteinase inhibitor 2): listed by NicheNet v2